santalene biosynthesis II

Organisms with evidence: Santalum album, Santalum austrocaledonicum, Santalum spicatum, Zea mays, Lavandula angustifolia, Arabidopsis thaliana, Abies grandis
Source: MetaCyc

Identifier: PWY-6836
Pathway class: Sesquiterpenoid Biosynthesis
Expected taxonomic range: Santalum
Expected taxonomic range: Santalum

Reactions in order:
1. (2E,6E)-farnesyl diphosphate => (+)-α-santalene + diphosphate (EC 4.2.3.82; RXN-12493)
   enzyme: santalene synthase, gene not recorded
   enzyme: santalene synthase [Santalum album], encoded by SSy
   enzyme: santalene synthase [Santalum austrocaledonicum], encoded by SSy
   enzyme: santalene synthase [Santalum spicatum], encoded by SSy
2. (2E,6E)-farnesyl diphosphate => (-)-β-santalene + diphosphate (EC 4.2.3.83; RXN-12494)
   enzyme: santalene synthase, gene not recorded
   enzyme: santalene synthase [Santalum album], encoded by SSy
   enzyme: santalene synthase [Santalum austrocaledonicum], encoded by SSy
3. (2E,6E)-farnesyl diphosphate => (-)-exo-α-bergamotene + diphosphate (EC 4.2.3.81; RXN-8621)
   enzyme: santalene synthase, gene not recorded
   enzyme: (E)-α-bergamotene synthase [Zea mays], encoded by TPS10 (Q2NM15)
   enzyme: trans-α-bergamotene synthase [Lavandula angustifolia], encoded by LaBERS (Q2XSC4); cofactors: Mg2+
   enzyme: (E)-alpha-bergamotene synthase [Santalum album], encoded by SSy
   enzyme: (E)-alpha-bergamotene synthase [Santalum austrocaledonicum], encoded by SSy
4. (2E,6E)-farnesyl diphosphate => (S)-β-bisabolene + diphosphate (EC 4.2.3.55; RXN-8429)
   enzyme: (-)-β-bisabolene synthase [Arabidopsis thaliana], encoded by AT5G44630 (At5g44630); located in cytosol
   enzyme: (S)-β-macrocarpene synthase [Zea mays], encoded by TPS6 (ZEAMMB73_Zm00001d024207); cofactors: Mg2+
   enzyme: (-)-β-bisabolene synthase [Zea mays], encoded by TPS10 (Q2NM15)
   enzyme: (-)-β-bisabolene synthase [Abies grandis], encoded by f-γhum (O64405), f-δsel1 (O64404)
   enzyme: santalene synthase, gene not recorded
   enzyme: santalene synthase [Santalum album], encoded by SSy
   enzyme: santalene synthase [Santalum austrocaledonicum], encoded by SSy

Genes (7): SSy, TPS10, LaBERS, AT5G44630, TPS6, f-γhum, f-δsel1
